Transport systems of one family in the Transporter Classification Database (Viral Fusion Pores).

Preglycoprotein polyprotein (GP) complex. Contains (1) regional peptide, (2) GPI, and (3) GP2. (2 N-terminal TMSs) (Igonet et al., 2011).
  Example: GP2 of Lymphocytic choriomeningitis virus (P09991) [Virus]
  Substrates: molecule
  Protein: GPC (P09991) - Pre-glycoprotein polyprotein GP complex - Lymphocytic choriomeningitis virus (strain Armstrong) (LCMV) - 2 TMS - Virion membrane / Single-pass membrane protein
  Structures: 5JWD, 5JWE
  PMIDs: 3824905, 3259346, 16051837, 16537369, 8291229, 9851928, 16731928, 17376927, 17581989, 17761532

Pre-glycoprotein polyprotein (precursor), GPC (York and Nunberg, 2009).
  Example: Pre-GPC of Junin virus (P26313) [Virus]
  Substrates: molecule
  Protein: GPC (P26313) - Pre-glycoprotein polyprotein GP complex - Junin mammarenavirus (JUNV) (Junn mammarenavirus) - 1 TMS - Virion membrane / Single-pass membrane protein
  Structures: 2L0Z, 5EN2, 5W1K
  PMIDs: 1654373, 15367645, 16698999, 17287727, 19548229

Glycoprotein precursor, partial, of 225 aas.
  Example: GP precursor of Middle Pease River virus
  Protein: AFU54708.1 - glycoprotein precursor, partial - Middle Pease River virus

Glycoprotein precursor, partial of 235 aas.
  Example: Gp precursor of Gairo mammarenavirus
  Protein: AQT19881 - AQT19881.1 glycoprotein precursor, partial - Gairo mammarenavirus - 1 TMS

Glycoprotein precursor, GPC, of Lujo mammarenavirus of 454 aas and 2 - 5 TMSs with 1 - 3 TMSs N-terminal and 1 TMS C-terminal. Lujo virus (LUJV) belongs to the Old World (OW) genus Mammarenavirus (family Arenaviridae), a biosafety level (BSL) 4 agent (Cao et al. 2021). A high-throughput screening of an FDA-approved drug library was conducted using pseudotype viruses bearing LUJV envelope glycoprotein (GPC) to identify inhibitors of LUJV entry. Three hit compounds, trametinib, manidipine, and lercanidipine, were identified as LUJV entry inhibitors in the micromolar range. Mechanistic studies revealed that trametinib inhibited LUJV GPC-mediated membrane fusion by targeting C410 [located in the transmembrane domain], while manidipine and lercanidipine inhibited LUJV entry by acting as calcium channel blockers. All three hits extended their antiviral spectra to the entry of other pathogenic mammarenaviruses, and all three could inhibit the authentic prototype mammarenavirus, lymphocytic choriomeningitis virus (LCMV), and could prevent infection at the micromolar level (Cao et al. 2021).
  Example: GPC of Lujo mammarenavirus
  Protein: YP_002929490.1 - glycoprotein precursor - Lujo mammarenavirus - 1 TMS

Together, these records describe The Arenavirus Fusion Protein (AV-FP) Family (TC 1.G.8).